Organism: Homo sapiens

## Subunits
DNA replication factor Cdt1 (CDT1, UniProt Q9H211). Cooperates with CDC6 to promote the loading of the mini-chromosome maintenance complex onto chromatin to form the pre-replication complex necessary to initiate DNA replication. Binds DNA in a sequence-, strand-, and conformation-independent manner. Potential oncogene.
Cullin-4A (CUL4A, UniProt Q13619). Core component of multiple cullin-RING-based E3 ubiquitin-protein ligase complexes which mediate the ubiquitination of target proteins. As a scaffold protein may contribute to catalysis through positioning of the substrate and the ubiquitin-conjugating enzyme. The E3 ubiquitin-protein ligase activity of the complex is dependent on the neddylation of the cullin subunit and is inhibited by the association of the deneddylated cullin subunit with TIP120A/CAND1. The functional specificity of the E3 ubiquitin-protein ligase complex depends on the variable substrate recognition component. DCX(DET1-COP1) directs ubiquitination of JUN. DCX(DDB2) directs ubiquitination of XPC. DCX(DDB2) ubiquitinates histones H3-H4 and is required for efficient histone deposition during replication-coupled (H3.1) and replication-independent (H3.3) nucleosome assembly, probably by facilitating the transfer of H3 from ASF1A/ASF1B to other chaperones involved in histone deposition. DCX(DTL) plays a role in PCNA-dependent polyubiquitination of CDT1 and MDM2-dependent ubiquitination of TP53 in response to radiation-induced DNA damage and during DNA replication. In association with DDB1 and SKP2 probably is involved in ubiquitination of CDKN1B/p27kip. Is involved in ubiquitination of HOXA9. DCX(DTL) directs autoubiquitination of DTL.
DNA damage-binding protein 1 (DDB1, UniProt Q16531). Required for DNA repair. Binds to DDB2 to form the UV- damaged DNA-binding protein complex (the UV-DDB complex). The UV- DDB complex may recognize UV-induced DNA damage and recruit proteins of the nucleotide excision repair pathway (the NER pathway) to initiate DNA repair. The UV-DDB complex preferentially binds to cyclobutane pyrimidine dimers (CPD), 6-4 photoproducts (6-4 PP), apurinic sites and short mismatches. Also appears to function as a component of numerous distinct DCX (DDB1-CUL4-X-box) E3 ubiquitin-protein ligase complexes which mediate the ubiquitination and subsequent proteasomal degradation of target proteins. The functional specificity of the DCX E3 ubiquitin- protein ligase complex is determined by the variable substrate recognition component recruited by DDB1. DCX(DDB2) (also known as DDB1-CUL4-ROC1, CUL4-DDB-ROC1 and CUL4-DDB-RBX1) may ubiquitinate histone H2A, histone H3 and histone H4 at sites of UV-induced DNA damage. The ubiquitination of histones may facilitate their removal from the nucleosome and promote subsequent DNA repair. DCX(DDB2) also ubiquitinates XPC, which may enhance DNA-binding by XPC and promote NER. DCX(DTL) plays a role in PCNA-dependent polyubiquitination of CDT1 and MDM2-dependent ubiquitination of TP53 in response to radiation-induced DNA damage and during DNA replication. DCX(ERCC8) (the CSA complex) plays a role in transcription-coupled repair (TCR). May also play a role in ubiquitination of CDKN1B/p27kip when associated with CUL4 and SKP2
E3 ubiquitin-protein ligase RBX1 (RBX1, UniProt P62877), EC 6.3.2.-. E3 ubiquitin ligase component of multiple cullin-RING-based E3 ubiquitin-protein ligase complexes which mediate the ubiquitination and subsequent proteasomal degradation of target proteins, including proteins involved in cell cycle progression, signal transduction, transcription and transcription-coupled nucleotide excision repair. The functional specificity of the E3 ubiquitin-protein ligase complexes depends on the variable substrate recognition components. As a component of the CSA complex promotes the ubiquitination of ERCC6 resulting in proteasomal degradation. Through the RING-type zinc finger, seems to recruit the E2 ubiquitination enzyme, like CDC34, to the complex and brings it into close proximity to the substrate. Probably also stimulates CDC34 autoubiquitination. May be required for histone H3 and histone H4 ubiquitination in response to ultraviolet and for subsequent DNA repair. Promotes the neddylation of CUL1, CUL2, CUL4 and CUL4 via its interaction with UBE2M. Involved in the ubiquitination of KEAP1, ENC1 and KLHL41. In concert with ATF2 and CUL3, promotes degradation of KAT5 thereby attenuating its ability to acetylate and activate ATM.

Enzyme or complex: Ubiquitin E3 ligase (CDT1, DDB1, CUL4A, RBX1)